Golt1b (MGI:MGI:1914214)
GO-CAM causal activity model. Organism: Mus musculus.

Other statements:
- Golt1b (part of protein-containing complex) [sequence orthology: PMID 28246125]